Glycine biosynthesis in Porphyromonas gingivalis (strain ATCC BAA-308 / W83)

Class: Amino-acid biosynthesis

Sub-pathway: glycine from L-serine
Step 1 of 1: Serine hydroxymethyltransferase, gene glyA (PG_0042), UniProt Q7MXW0, EC 2.1.2.1
  (6R)-5,10-methylene-5,6,7,8-tetrahydrofolate + glycine + H2O = (6S)-5,6,7,8-tetrahydrofolate + L-serine [RHEA:15481]
  Cofactors: pyridoxal 5'-phosphate
  Location: Cytoplasm
  Evidence for the pathway: by sequence model
